A compound

## Properties
  Formula: C14H22ClN3O2
  Exact mass: 299.1401
  Mol weight: 299.79

This compound is Metoclopramide.
KEGG compound C07868

## Comment
  Same as: D00726

## Cross-references
  CAS: 364-62-5
  PubChem: 10070
  ChEBI: 107736
  NIKKAJI: J2.037K
